Curated chemical-gene interactions, Comparative Toxicogenomics Database
Organism: Homo sapiens

Interactions in context:
- the compound inhibits the reaction [APP protein binds to APP protein] (PMID 19715544)
- the compound inhibits the reaction [Polymyxin B results in increased expression of ATF4 mRNA] (PMID 39023307)
- the compound inhibits the reaction [Polymyxin B results in increased expression of ATF4 protein] (PMID 39023307)
- the compound inhibits the reaction [Polymyxin B results in increased expression of BAX mRNA] (PMID 39023307)
- the compound inhibits the reaction [Polymyxin B results in increased expression of BAX protein] (PMID 39023307)
- the compound inhibits the reaction [Polymyxin B results in decreased expression of BCL2 mRNA] (PMID 39023307)
- the compound inhibits the reaction [Polymyxin B results in decreased expression of BCL2 protein] (PMID 39023307)
- the compound inhibits the reaction [Polymyxin B results in increased expression of and results in increased cleavage of CASP12 protein] (PMID 39023307)
- the compound inhibits the reaction [Polymyxin B results in increased expression of CASP12 mRNA] (PMID 39023307)
- the compound inhibits the reaction [Polymyxin B results in increased expression of and results in increased cleavage of CASP3 protein] (PMID 39023307)
- the compound binds to and results in decreased activity of CYP19A1 protein (PMID 39746524)
- the compound inhibits the reaction [Polymyxin B results in increased expression of DDIT3 mRNA] (PMID 39023307)
- the compound inhibits the reaction [Polymyxin B results in increased expression of DDIT3 protein] (PMID 39023307)
- the compound inhibits the reaction [Polymyxin B results in increased expression of and results in increased phosphorylation of EIF2AK3 protein] (PMID 39023307)
- the compound inhibits the reaction [Polymyxin B results in increased expression of EIF2AK3 mRNA] (PMID 39023307)
- the compound inhibits the reaction [Polymyxin B results in increased expression of and results in increased phosphorylation of EIF2S1 protein] (PMID 39023307)
- the compound inhibits the reaction [Polymyxin B results in increased expression of EIF2S1 mRNA] (PMID 39023307)
- the compound inhibits the reaction [Polymyxin B results in increased expression of HSPA5 mRNA] (PMID 39023307)
- the compound inhibits the reaction [Polymyxin B results in increased expression of HSPA5 protein] (PMID 39023307)

Effects on cell and tissue processes:
- the compound inhibits the reaction [Polymyxin B results in increased apoptotic process], in Kidney, Cell Line, Transformed (PMID 39023307)
- [cupric chloride co-treated with [Resveratrol co-treated with ferulic acid co-treated with the compound]] results in increased cell population proliferation, in Gingiva, Fibroblasts, Cells, Cultured (PMID 22770624)
- [cupric chloride co-treated with [the compound co-treated with ferulic acid co-treated with Phloretin]] results in increased cell population proliferation, in Gingiva, Fibroblasts, Cells, Cultured (PMID 22770624)
- [Phloretin co-treated with ferulic acid co-treated with the compound] inhibits the reaction [cupric chloride results in decreased cell population proliferation], in Tooth, Periodontal Ligament, Cells, Cultured (PMID 22770624)
- [Phloretin co-treated with ferulic acid co-treated with the compound] inhibits the reaction [nickel chloride results in decreased cell population proliferation], in Gingiva, Fibroblasts, Cells, Cultured (PMID 22770624)
- [Resveratrol co-treated with ferulic acid co-treated with the compound] inhibits the reaction [cupric chloride results in decreased cell population proliferation], in Tooth, Periodontal Ligament, Cells, Cultured (PMID 22770624)
- [Resveratrol co-treated with ferulic acid co-treated with the compound] inhibits the reaction [zinc chloride results in decreased cell population proliferation], in Gingiva, Fibroblasts, Cells, Cultured (PMID 22770624)
- [the compound co-treated with ferulic acid co-treated with Phloretin] inhibits the reaction [zinc chloride results in decreased cell population proliferation], in Gingiva, Fibroblasts, Cells, Cultured (PMID 22770624)
- the compound inhibits the reaction [Polymyxin B results in increased extrinsic apoptotic signaling pathway], in Kidney, Cell Line, Transformed (PMID 39023307)
- the compound inhibits the reaction [INS1 protein results in increased micronucleus organization], in Kidney, Epithelial Cells, Cell Line (PMID 30266311)
- the compound inhibits the reaction [INS1 protein results in increased mitochondrial depolarization], in Kidney, Epithelial Cells, Cell Line (PMID 30266311)
- the compound results in increased negative regulation of estradiol secretion, in Placenta, Tumor Cells, Cultured (PMID 39746524)
- [Resveratrol co-treated with ferulic acid co-treated with the compound] inhibits the reaction [cupric chloride results in increased reactive oxygen species biosynthetic process], in Gingiva, Fibroblasts, Cells, Cultured (PMID 22770624)
- [Resveratrol co-treated with ferulic acid co-treated with the compound] inhibits the reaction [cupric chloride results in increased reactive oxygen species biosynthetic process], in Tooth, Periodontal Ligament, Cells, Cultured (PMID 22770624)
- [Resveratrol co-treated with ferulic acid co-treated with the compound] inhibits the reaction [nickel chloride results in increased reactive oxygen species biosynthetic process], in Gingiva, Fibroblasts, Cells, Cultured (PMID 22770624)
- [the compound co-treated with ferulic acid co-treated with Phloretin] inhibits the reaction [nickel chloride results in increased reactive oxygen species biosynthetic process], in Gingiva, Fibroblasts, Cells, Cultured (PMID 22770624)
- the compound inhibits the reaction [Polymyxin B affects regulation of mitochondrial membrane potential], in Kidney, Cell Line, Transformed, Mitochondria (PMID 39023307)

Compound: tetrahydrocurcumin (MeSH C096277)
